Candidate Drosophila melanogaster genes, from OCR of the figure and alias matching: ldbr, drosha, ago, mir-3642, mir-3644

Caption: Pathways that generate miRNA-class regulatory RNAs from short hairpins in Drosophila. In the canonical pathway, the RNase III enzyme Drosha “crops” a primary miRNA transcript to release the pre-miRNA. In the conventional mirtron pathway, the splicing complex liberates short hairpin introns from protein-coding genes. Following their linearization by lariat debranching enzyme (Ldbr), these can fold into pre-miRNA mimics. In the 3′ tailed mirtron pathway, a 3′ tail separates the hairpin from the 3′ splice acceptor site. These require Ldbr and the RNA exosome to remove the 3′ tail up to the hairpin, yielding the pre-miRNA. In all cases, pre-miRNA hairpins are cleaved by the cytoplasmic RNase III Dicer-1 to yield miRNA/miRNA* duplexes. One strand is predominantly selected for incorporation into an AGO1 complex to repress seed-matched targets. At the bottom are additional examples of D. melanogaster tailed mirtrons whose inferred trimmed tails are highlighted green (see also ). Note that the precise terminal loop of the CG18815_in4/mir-3642 tailed mirtron was also cloned (yellow), providing additional evidence for Dicer cleavage.
Paper: microRNA biogenesis via splicing and exosome-mediated trimming in Drosophila. Alex S. Flynt, et al. Mol Cell. ;38(6):900-907. PMC2904328, F4
Pathway figure: Pathways that generate miRNA-class regulatory RNAs from short hairpins in Drosophila
